Pathway: riboflavin biosynthesis
Organism: Zymomonas mobilis subsp. mobilis (strain ATCC 31821 / ZM4 / CP4)

Class: Cofactor biosynthesis

Sub-pathway: riboflavin from 2-hydroxy-3-oxobutyl phosphate and 5-amino-6-(D-ribitylamino)uracil
Step 1 of 2: 6,7-dimethyl-8-ribityllumazine synthase, gene ribH (ZMO0473), UniProt Q5NQA8, EC 2.5.1.78
  (2S)-2-hydroxy-3-oxobutyl phosphate + 5-amino-6-(D-ribitylamino)uracil = 6,7-dimethyl-8-(1-D-ribityl)lumazine + phosphate + 2 H2O + H(+) [RHEA:26152]
  Function: Catalyzes the formation of 6,7-dimethyl-8-ribityllumazine by condensation of 5-amino-6-(D-ribitylamino)uracil with 3,4-dihydroxy-2-butanone 4-phosphate. This is the penultimate step in the biosynthesis of riboflavin.
  Evidence for the pathway: by sequence model
